EC 3.1.3.16: protein-serine/threonine phosphatase (BRENDA) (part 24 of 30)
Reaction: [a protein]-serine/threonine phosphate + H2O = [a protein]-serine/threonine + phosphate

pH optimum:
- biphasic pH-optimum at pH 7.5 and 8.5 with Mn2+ as activator; Homo sapiens [Cheng 2001]
- dependence on substrates, cations; Oryctolagus cuniculus [Mumby 1980]
- 10 (with Mg2+ as activator); Homo sapiens [Cheng 2001]
- 4.5; Homo sapiens [Zhao 2000]
- 4.5-5; Thermococcus kodakarensis [Yun 2018]
- 5 (around pH 5.0); Caenorhabditis elegans [Qadota 2008]
- 5.5-7.2 (holoenzyme, depending on substrate); Oryctolagus cuniculus [Kramer 1987]
- 6; Solanum lycopersicum [Baldwin 2008]
- 6 (assay at); Pyrodictium abyssi [Mai 1998]
- 6-7; chicken anemia virus [Peters 2002]
- 6.1; Yarrowia lipolytica [Jolivet 1998]
- 6.5; Busycotypus canaliculatus [Brooks 1996]
- 6.5 (assay at); Sulfolobus acidocaldarius [Reimann 2013]
- 6.5 (casein as substrate); Saccharolobus solfataricus [Kennelly 1993]
- 6.75; Triticum aestivum [Sun 1989]
- 6.9-7.1; Bos taurus [Damuni 1987a]
- 7; Bos taurus, Sus scrofa, Canis lupus familiaris [Martin 1987, Imaoka 1978, Li 1982]
- 7 (assay at); Homo sapiens, Gallus gallus, Bos taurus [Zhang 2005b, Matta 2008, Zuo 2010]
- 7 (with Mg2+ as activator); Homo sapiens [Cheng 2001]
- 7-7.5 (phosphatase SMP-IV); Meleagris gallopavo [Pato 1985]
- 7-7.8 (catalytic subunit, depending on substrate); Oryctolagus cuniculus [Kramer 1987]
- 7-8; Glycine max [Lin 1980]
- 7-8.5 (depending on cation); Bos taurus [Simonelli 1985]
- 7.2; Saccharomyces cerevisiae [Pilecki 2000]
- 7.2 (assay at); Saccharomyces cerevisiae, Homo sapiens [Koren 2004, Adams 2005]
- 7.4 (assay at); Oryctolagus cuniculus, Homo sapiens [Hall 2006, Volpe 2009]
- 7.5; Plasmodium falciparum [Dobson 2001]
- 7.5 (assay at); Homo sapiens, Synechocystis sp., Rattus norvegicus, Mycobacterium tuberculosis, Mus musculus [Yamaguchi 2005, Haneda 2004, Li 2005, Gibbons 2005, Van Kanegan 2005, Pullen 2004, Luo 2008, Tumlin 2009]
- 7.5 (phosphatase SMP-II); Meleagris gallopavo [Pato 1985]
- 7.5 (with Mn2+ as activator); Homo sapiens [Cheng 2001]
- 7.5-8 (assay at); Escherichia coli [Rajagopalan 2018]
- 7.5-8 (phosphatase PP2C); Bos taurus [Klumpp 1998]
- 7.5-8 (with Mg2+ as activator); Homo sapiens [Cheng 2001]
- 7.5-8.5 (with Mn2+ as activator); Homo sapiens [Cheng 2001]
- 7.6; Pseudomonas aeruginosa [Shankar 1995]
- 7.6 (assay at); Homo sapiens [Crossthwaite 2006]
- 7.6-8 (presence of spermine); Bos taurus [Damuni 1987a]
- 7.8 (Mn2+-stimulated calcineurin A); Dictyostelium discoideum [Hellstern 1997]
- 7.8 (assay at); Streptococcus pneumoniae serotype 4 [Ulrych 2016]
- 8 (assay at); Homo sapiens, Rattus norvegicus, Pseudomonas aeruginosa, Candida albicans [Yang 2005, Ichikawa 2004, Hsu 2008, Chen 2016b]
- 8 (phosphatase SMP-I); Meleagris gallopavo [Pato 1985]
- 8-8.5 (phosphatase PP2Calpha); Homo sapiens [Marley 1996]
- 8.3 (Mg2+-stimulated calcineurin A); Dictyostelium discoideum [Hellstern 1997]
- 8.5 (with Mg2+ as activator); Homo sapiens [Cheng 2001]
- 8.5 (with Mn2+ as activator); Homo sapiens [Cheng 2001]
- 9; Mycoplasmopsis synoviae [Menegatti 2015]
- 9.5; Salmonella enterica [Lai 2005]

pH range:
- 4.5 (virtually no protein phosphatase activity can be detected at pH values below 4.5); Saccharolobus solfataricus [Kennelly 1993]
- 4.5-8 (pH changes (pH 4.5 to 8.0) have no significant effect on enzyme activity. No activity is observed below pH 4.0 or above 8.5); Pyrodictium abyssi [Mai 1998]
- 6-9; Glycine max [Lin 1980]
- 6.4-7.6 (inactive above in absence of spermine); Bos taurus [Damuni 1987a]
- 7.5-10.5; Salmonella enterica [Lai 2005]

Temperature optimum:
- 22 °C (assay at); Homo sapiens [Yang 2005]
- 23-30 °C (assay at); Homo sapiens [Harvey 2004]
- 25 °C (assay at); Mycobacterium tuberculosis, Pseudomonas aeruginosa, Candida albicans [Pullen 2004, Hsu 2008, Chen 2016b]
- 30 °C; Mycoplasmopsis synoviae [Menegatti 2015]
- 30 °C (assay at); Homo sapiens, Rattus norvegicus, Saccharomyces cerevisiae, Mus musculus, Gallus gallus [Yamaguchi 2005, Haneda 2004, Zhang 2005b, Ichikawa 2004, Koren 2004, Van Kanegan 2005, Crossthwaite 2006, Volpe 2009, Luo 2008, Matta 2008]
- 30-37 °C (assay at); Escherichia coli [Rajagopalan 2018]
- 32 °C (assay at); Oryctolagus cuniculus [Hall 2006]
- 37 °C (assay at); Synechocystis sp., Homo sapiens, Streptococcus pneumoniae serotype 4 [Li 2005, Gibbons 2005, Adams 2005, Tumlin 2009, Ulrych 2016]
- 37-40 °C; Plasmodium falciparum [Dobson 1999]
- 38 °C; Plasmodium falciparum [Dobson 2001]
- 45-55 °C (phosphatase PP2C); Bos taurus [Klumpp 1998]
- 70 °C (assay at); Sulfolobus acidocaldarius [Reimann 2013]
- 80 °C; Thermococcus kodakarensis [Yun 2018]
- 90 °C; Pyrodictium abyssi [Mai 1998]

Temperature range:
- 40-110 °C (the enzyme is active in the range from 40 to 110°C); Pyrodictium abyssi [Mai 1998]

pI:
- 5 (isoelectric focusing, pH-range 3-10, phosphatase activities cannot be separated on the basis of isoelectric properties of the enzyme); Bos taurus [Nakai 1973]
- 6.15 (calculation from sequence); Pyrodictium abyssi [Mai 1998]

Thermal stability:
- the hyperthermostability of Tk-PTP depends on its intramolecular hydrophobic interactions, structure comparisons, overview; Thermococcus kodakarensis [Yun 2018]
- 100 °C (half-life: 7 min); Pyrodictium abyssi [Mai 1998]
- 105 °C (half-life: 3 min); Pyrodictium abyssi [Mai 1998]
- 21 °C (stable at room temperature for 2 h); Pseudomonas aeruginosa [Shankar 1995]
- 37-65 °C (assayed with different substrates with no differences in stability); Bos taurus [Nakai 1973]
- 50 °C (4 min, 50% activity); Oryctolagus cuniculus [Paris 1984]
- 51.3-56.5 °C (thermal denaturation profile of His6-tagged wild-type apo-PrpC indicates a Tm of 56.5°C and 51.3°C for the detagged wild-type apoenzyme, while the mutant His6-tagged apo-PrpC R164A and D122A show a Tm of 54.8°C and 55.8°C, respectively); Mycoplasmopsis synoviae [Menegatti 2015]
- 60 °C (recombinant wild-type and mutant enzymes, stable up to); Mycoplasmopsis synoviae [Menegatti 2015]
- 60 °C (the enzymatic activity of Tk-PTP is not affected by pre-heating the protein at 60°C for 3 h); Thermococcus kodakarensis [Yun 2018]
- 70 °C (recombinant wild-type and mutant enzymes, almost inactivation); Mycoplasmopsis synoviae [Menegatti 2015]
- 80 °C (the enzyme is stable to heating for several min at temperatures up to 80°C); Saccharolobus solfataricus [Kennelly 1993]
- 90 °C (half-life: 180 min); Pyrodictium abyssi [Mai 1998]

Stability:
- bovine serum albumin, stabilization; Glycine max [Lin 1980]
- Ca2+, lability in muscle extracts; Oryctolagus cuniculus [Stewart 1988]
- calmodulin-Sepharose chromatography, decrease of stability; Oryctolagus cuniculus [Stewart 1988]
- metal binding contributes to the protein overall structural stability; Mycoplasmopsis synoviae [Menegatti 2015]
- Sephadex G-100 chromatography, partial inactivation; Glycine max [Lin 1980]

Storage:
- -20°C, 20 mM Tris-HCl buffer, pH 7.4, 0.5 mM dithiothreitol, 0.5 mM benzamidine, 1 mM EDTA, 1 mM EGTA, 60% glycerol, at least 6 months; Oryctolagus cuniculus [Waelkens 1987b]
- -20°C, 50 mM imidazole chloride buffer pH 7.5, 5 mM EDTA, 50% glycerol, 0.5 mM dithiothreitol; Oryctolagus cuniculus [DeGuzman 1988]
- -20°C, 50 mM imidazole chloride buffer, pH 7.3, 1 mM EDTA, 1 mM benzamidine, 0.1 mM phenylmethanesulfonyl fluoride, 1 mM dithiothreitol, 1.4 M NaCl, 10% glycerol, 8 months; Bos taurus [Damuni 1987a]
- -20°C, 50 mM imidazole, pH 7.2, 5 mM EDTA, 10 mM 2-mercaptoethanol, 60% glycerol; Neurospora crassa [Szöör 1995]
- -20°C, 50 mM Tris-HCl buffer, pH 7.0, 0.1 mM EGTA, 0.1% mercaptoethanol, 60% glycerol v/v, at least 3 months; Oryctolagus cuniculus [Cohen 1988]
- -20°C, 50 mM Tris-HCl buffer, pH 7.0, 50% glycerol, up to 6 months; Oryctolagus cuniculus [Stewart 1988]
- -20°C, at least 2 months; Arabidopsis thaliana [Stubbs 2001]
- -20°C, Tris at pH 7.2 and 0.05% (w/v) sodium azide, 2 months, no loss of activity; Homo sapiens [Rubiolo 2012]
- -80°C, 20 mM Tris-HCl, pH 7.4, 1 mM EDTA, 10% glycerol; Homo sapiens [Nagase 1997]
- -80°C, 25 mM Tris-HCl, pH 7.4, 1 mM dithiothreitol, 1 mM EDTA, 50% glycerol, recombinant alpha subunit of PP2A; Homo sapiens [Kamibayashi 1992]
- -80°C, 50 mM Tris-HCl buffer, pH 7.4, 1 mM EDTA, 0.5 mM dithiothreitol, 0.03 M NaCl, 10% glycerol, protease inhibitor, at least 1 month; Homo sapiens [Usui 1988]
- -80°C, at least one year; Oryctolagus cuniculus [Swiatek 2000]
- 4-22°C, Tris-HCl and 0.05% (w/v) sodium azide, 1 month, 90% loss of activity; Homo sapiens [Rubiolo 2012]
- 4°C, 10 mM potassium phosphate buffer, pH 7.0, 20 mM 2-mercaptoethanol, 25% glycerol, one month, no loss of activity; Busycotypus canaliculatus [Brooks 1996]
- 4°C, or -20°C, or -70°C, half-life 24 h, inactivation is not prevented by addition of glycerol, bovine serum albumin, divalent cations or SH-reagents; Bos taurus [Klumpp 1998]

Organic solvents:
- Ethanol (inactivation); Oryctolagus cuniculus [Paris 1984]
- Ethanol (influence of depending on Mn2+ concentration and substrate); Amylomyces rouxii [Seigelchifer 1984]
- Ethanol (inhibits the enzyme at 2-5% v/v, no inactivation at 1% ethanol after 10 min); Homo sapiens [Volpe 2009]
- Ethanol (stable to precipitation); Rattus norvegicus [Titanji 1977]

Crystal structure:
- coexpression of the human regulatory subunit and the catalytic subunit from Neurospora crassa in cultured insect cells results in formation of large crystals in the cytoplasm; Neurospora crassa [Fan 1996]
- hanging drop vapour diffusion method with 0.2 M MgCl2, 4.5% PEG 10000 (w/v) and 0.1 M HEPES (pH 7.5); Homo sapiens [Chen 2007]
- hanging drop vapour diffusion method, using 7-10% (w/v) PEG35000 and 0.1-0.15 M sodium citrate (pH 5.5); Homo sapiens [Xu 2008]
- in complex with inhibitor-2 using the sitting drop vapour diffusion method with 100 mM Tris-HCl, pH 7.5, 300 mM potassium acetate, 12% (w/v) polyethylene glycol 3350, or with 100 mM Tris-HCl, pH 8.6, 150 mM sodium citrate, and 20% (w/v) polyethylene glycol 3350; Rattus norvegicus [Hurley 2007]
- in complex with nodularin-R and tautomycin, PP1:nodularin-R is crystallized in 20% (w/v) PEG 3350, 0.2 M NaI. PP1:tautomycin is crystallized in 0.1 M Tris pH 8.0, 30% (w/v) PEG 6K, 1M LiCl; Homo sapiens [Kelker 2009]
- phosphatase KAP; Homo sapiens [Hanlon 1998]
- purified recombinant detagged apo-form of the catalytic subunit, apo-PPZ1cat, or fused to microcystin-LR (the marine toxin microcystin-LR is a potent cyclic peptide inhibitor of PP1), by hanging drop vapor diffusion method, mixing of enzyme in 20 mM Tris, pH 8.0, 500 mM NaCl, 0.5 mM Tris(2-carboxyethyl) phosphine (TCEP), and 1 mM MnCl21.8 M with ammonium citrate tribasic, pH 7.0, in a 1:1 ratio, and subsequent mixture in a 2:1 protein/crystallization condition ratio with reservoir solution containing 0.06 M citric acid, pH 4.1, and 16% w/v PEG 3350, X-ray diffraction structure determination and analysis at 2.4-2.6 A resolution, molecular replacement using PP1 stucture, PDB ID 4MOV, as the search model; Candida albicans [Chen 2016b]
- purified recombinant enzyme bound to the regulatory 34 kDa myosin phosphatase targeting subunit MYPT1 residues 1-299, 8 mg/ml protein in 10 mM Tris, pH 7.5, 20 mM NaCl, 4 mM DTT, and 1 mM MnCl2, 20°C, hanging drop vapour diffusion method, mixed with an equal volume of reservoir solution containing 9.2% w/v PEG 5000 monomethylether, 35% v/v glycerol, and 200 mM NH4Cl, X-ray diffraction structure determination and analysis at 2.7 A resolution; Gallus gallus [Terrak 2004]
- purified recombinant enzyme Tk-PTP(form I) Tk-PTP(form II) Tk-PTP(G95A), sitting-drop vapor diffusion method, for enzyme form I: mixing 0.001 ml of 10 mg/ml protein solution with 0.001 ml of precipitant solution containing 0.1 M sodium citrate, pH 5.4, 8% w/v PEG 10000, and 14% v/v dioxane, for enzyme form II: mixing of mixing 0.001 ml of 10 mg/ml protein solution with 0.001 ml of precipitant solution containing 0.03 M citric acid, 0.07 M Bis-Tris propane, pH 7.6, 8% w/v PEG 3350, and 0.08 M spermine tetrahydrochloride, and for mutant Tk-PTP(G95A): mixing of 0.001 ml of 10 mg/ml protein solution with 0.001 ml of precipitant solution containing 0.1 M Bis-Tris, pH 6.25, and 0.8 M magnesium formate dehydrate, all at 18°C, X-ray diffraction structure determination and analysis at 1.7-2.3 A resolution, molecular replacement method, model building; Thermococcus kodakarensis [Yun 2018]
- purified recombinant enzyme, under-oil-batch method, 21 mg/ml protein in solution is mixed with an eqal volume of crystallization buffer containing 10% w/v PEG 6000, 4% 2-methyl-2,4-pentanediol, 0.1 M Na-HEPES, pH 8.5, 3 mM DTT, under silicon oil at 14°C, cryoprotection buffer contains 13% w/v PEG 6000, 18% 2-methyl-2,4-pentanediol, 0.075 M NaHEPES, pH 8.5, X-ray diffraction structure determination and analysis at 2.9 A resolution, molecular replacement, modeling; Homo sapiens [Yang 2005]
- purified recombinant His-tagged PP5 catalytic domain, hanging drop vapour diffusion method, 22°C, 20 mg/ml protein in 40 mM Tris, pH 7.5, is mixed with an equal volume of reservoir solution containing 45-60% 2-methyl-2,4-pentanediol, X-ray diffraction structure determination and analysis at 1.6 A resolution; Homo sapiens [Swingle 2004]
- purified recombinant wild-type and selenomethionine-labeled enzymes with bound phosphate, hanging drop vapour diffusion method, 18°C, 10 mg/ml protein in 50 mM NaCl, 20 mM Tris, pH 7.5, 0.5 mM Tris(2-carboxyethyl)phosphine hydrochloride, and 1 mM MnCl2, mixed with equal volume of reservoir solution containing 8% PEG 10000, 0.1 M sodium cacodylate, 0.5 mM TCEP, and 25% ethylene glycol, grown crystals are soaked in 0.1 M HEPES, pH 7.5, and 25 mM 4-nitrophenyl phosphate at 25°C, X-ray diffraction structure determination and analysis at 1.95 A resolution; Mycobacterium tuberculosis [Pullen 2004]
- single anomalous dispersion method; Homo sapiens [Cho 2007]

Cloning:
- 5'-UTR sequence, analysis of PP5 promoter sequence and activity; Homo sapiens [Zhou 2004]
- a total of 15 PP2A transcripts, including nine regulatory subunit-encoding sequences and six catalytic subunit-encoding sequences, are identified from sweet potato and are expressed at varying levels, DNA and amino acid sequence determination and analysis, clustering analyses of PP2As in sweet potato, overview. Gene IbPP2A1, encoding a B regulatory subunit termed IbPP2A1, is recombinantly expressed in Saccharomyces cerevisiae not enhancing abiotic stress tolerance in the recombinant yeast cells. Quantitative real-time PCR expression analysis. Nucleotide polymorphisms of IbPP2A1; Ipomoea batatas [Xu 2017]
- alpha form of PP2A expressed in Sf9 cells; Homo sapiens [Kamibayashi 1992]
- catalytic subunit, phosphatase 2A; Sus scrofa, Bos taurus, Oryctolagus cuniculus [Mumby 1986, Stone 1987a, Stone 1987b, Green 1987]
- cDNA sequence determination and analysis, a 10 amino acid, residues ATVEAIEADE, deletion before the autoinhibitory domain is observed in bovine retina CaN A compared to bovine brain CaN A, sequence comparisona, expression of His-tagged isozymes in Escherichia coli strain M13(pREP4) using expression vector pQE9; Bos taurus [Zuo 2010]
- co-expression of cacineurin with HLH-11 and interaction analysis using the yeast two-hybrid system; Caenorhabditis elegans [Lee 2009]
- co-expression of the intein-enzyme fusion protein and the regulatory 34 kDa myosin phosphatase targeting subunit MYPT1 residues 1-299 in Escherichia coli strain BL21(DE3); Gallus gallus [Terrak 2004]
- co-overexpression of HA-tagged PP2A catalytic subunit and regulatory subunit B56alpha, with c-Myc in HEK-293 cells, overview; Homo sapiens [Arnold 2006]
- expressed in baculovirus-infected insect cells and in Escherichia coli; Homo sapiens [Xu 2008]
- expressed in bone marrow-derived murine megakaryocytes and HEK-293 cells; Homo sapiens [Gushiken 2008]
- expressed in Escherichia coli; Oryctolagus cuniculus, Arabidopsis thaliana, Homo sapiens [Kochinyan 2007, Genoud 2008, Peti 2013]
- expressed in Escherichia coli BL21 (DE3) cells with the GroEL-ES chaperone; Homo sapiens [Kelker 2009]
- expressed in Escherichia coli BL21 cells; Rattus norvegicus, Arabidopsis thaliana, Leishmania major [Hurley 2007, Phee 2008, Norris-Mullins 2014]
- expressed in Escherichia coli BL21 cells and hippocampal neurons of Rattus norvegicus; Homo sapiens [Brandt 2008]
- expressed in Escherichia coli BL21 P-lysis S cells; Solanum lycopersicum [Baldwin 2008]
- expressed in Escherichia coli BL21(DE3) cells; Homo sapiens, Enterococcus faecium [Yamaguchi 2006, Sacco 2014]

References:
[Nakai 1973] Nakai, C.; Thomas, J.A. Substrate specificity of glycogen synthase phosphatase from bovine heart: action on phosphorylase a and histone (1973), Biochem. Biophys. Res. Commun., 52, 530-536.
[Paris 1984] Paris, H.; Ganapathi, M.K.; Silberman, S.R.; Aylward, J.H.; Lee, E.Y.C. Isolation and characterization of a high molecular weight protein phosphatase from rabbit skeletal muscle (1984), J. Biol. Chem., 259, 7510-7518.
[Simonelli 1985] Simonelli, P.F.; Li, H.G. Regulation of calmodulin-dependent phosphoprotein phosphatase (calcineurin) by synergistic action of Ca(II), calmodulin, and Mg(II) or transition metal ions (1985), Adv. Protein Phosphatases, 1, 175-190.
[Pato 1985] Pato, M.D. Properties of the smooth muscle phosphatase from turkey gizzard (1985), Adv. Protein Phosphatases, 1, 367-382.
[Mumby 1986] Mumby, M. The structure and function of cardiac protein phosphatases (1986), Adv. Protein Phosphatases, 3, 301-326.
[Damuni 1987a] Damuni, Z.; Reed, L.J. Purification and characterization of a divalent cation-independent, spermine-stimulated protein phosphatase from bovine kidney mitochondria (1987), J. Biol. Chem., 262, 5133-5138.
[Martin 1987] Martin, B.L.; Graves, D.J. The chemical mechanism of calcineurin: A model for phosphotyrosyl protein phosphatases (1987), Adv. Protein Phosphatases, 4, 95-125.
[Kramer 1987] Kramer, G.; Chen, S.C.; Wollny, E.; Hardesty, B. Characterization of a high molecular weight phosphatase from rabbit reticulocytes (1987), Adv. Protein Phosphatases, 4, 269-292.
[Stone 1987a] Stone, S.R.; Hofsteenge, J.; Hemmings, B.A. The primary structure of the catalytic subunit of phosphatase 2A as determined by molecular cloning: conservation of sequence between species and existence of isotypes (1987), Adv. Protein Phosphatases, 4, 375-389.
[Sun 1989] Sun, G.; Bailey, D.; Jones, M.W.; Markwell, J. Chloroplast thylakoid protein phosphatase is a membrane surface-associated activity (1989), Plant Physiol., 89, 238-243.
[Stewart 1988] Stewart, A.A.; Cohen, P. Protein phosphatase-2B from rabbit skeletal muscle: a Ca2+-dependent, calmodulin-stimulated enzyme (1988), Methods Enzymol., 159, 409-416.
[Cohen 1988] Cohen, P.; Alemany, S.; Hemmings, B.A.; Resink, T.J.; Stralfors, P.; Tung, H.Y.L. Protein phosphatase-1 and protein phosphatase-2A from rabbit skeletal muscle (1988), Methods Enzymol., 159, 390-408.
[DeGuzman 1988] DeGuzman, A.; Lee, E.Y.C. Preparation of low-molecular-weight forms of rabbit muscle protein phosphatase (1988), Methods Enzymol., 159, 356-368.
[Usui 1988] Usui, H.; Imazu, M.; Maeta, K.; Tsukamoto, H.; Azuma, K.; Takeda, M. Three distinct forms of type 2A protein phosphatase in human erythrocyte cytosol (1988), J. Biol. Chem., 263, 3752-3761.
[Stone 1987b] Stone, S.R.; Hofsteenge, J.; Hemmings, B.A. Molecular cloning of cDNAs encoding two isoforms of the catalytic subunit of protein phosphatase 2A (1987), Biochemistry, 26, 7215-7220.
[Green 1987] Green, D.D.; Yang, S.; Mumby, M.C. Molecular cloning and sequence analysis of the catalytic subunit of bovine type 2A protein phosphatase (1987), Proc. Natl. Acad. Sci. USA, 84, 4880-4884.
[Waelkens 1987b] Waelkens, E.; Goris, J.; Merlevede, W Purification and properties of polycation-stimulated phosphorylase phosphatases from rabbit skeletal muscle (1987), J. Biol. Chem., 262, 1049-1059.
[Seigelchifer 1984] Seigelchifer, M.A.; Passeron, S. The separation and properties of two phosphoprotein phosphatases from the dimorphic fungus Mucor rouxii (1984), Arch. Biochem. Biophys., 229, 403-413.
[Lin 1980] Lin, P.P.C Phosphoprotein phosphatase of soybean hypocotyls. Purification, properties, and substrate specificities (1980), Plant Physiol., 66, 368-374.
[Mumby 1980] Mumby, M.; Traugh, J.A. Multiple forms of phosphoprotein phosphatase from rabbit reticulocytes (1980), Biochim. Biophys. Acta, 611, 342-350.
[Imaoka 1978] Imaoka, T.; Imazu, M.; Ishida, N.; Takeda, M. Comparison of two forms of pig heart phosphoprotein phosphatase (1978), Biochim. Biophys. Acta, 523, 109-120.
[Titanji 1977] Titanji, V.P.K. Purification and properties of a phosphoprotein phosphatase from rat liver (1977), Biochim. Biophys. Acta, 481, 140-151.
[Li 1982] Li, H.C. Phosphoprotein phosphatases (1982), Curr. Top. Cell. Regul., 21, 129-174.
[Kamibayashi 1992] Kamibayashi, C.; Lickteig, R.L.; Estes, R.; Walter, G.; Mumby, M.C. Expression of a subunit of protein phosphatase 2A and characterization of its interaction with the catalytic and regulatory subunits (1992), J. Biol. Chem., 267, 21864-21872.
[Szöör 1995] Szöör, B.; Feher, Z.; Bako, E.; Erdödi, F.; Szabo, G.; Gergely, P.; Dombradi, V. Isolation and characterization of the catalytic subunit of protein phosphatase 2A from Neurospora crassa (1995), Comp. Biochem. Physiol. B, 112, 515-522.
[Brooks 1996] Brooks, S.P.J.; Storey, K.B. Purification and characterization of a protein phosphatase that dephosphorylates pyruvate kinase in an anoxia tolerant animal (1996), Biochem. Mol. Biol. Int., 38, 1223-1234.
[Marley 1996] Marley, A.E.; Sullivan, J.E.; Carling, D.; Abbott, W.M.; Smith, G.J.; Taylor, I.W.F.; Carey, F.; Beri, R.K. Biochemical characterization and deletion analysis of recombinant human protein phosphatase 2C (1996), Biochem. J., 320, 801-806.
[Nagase 1997] Nagase, T.; Murakami, T.; Nozaki, H.; Inoue, R.; Nishito, Y.; Tanabe, O.; Usui, H.; Takeda, M. Tissue and subcellular distributions, and characterization of rat brain protein phosphatase 2A containing a 72-kDa delta/B subunit (1997), J. Biochem., 122, 178-187.
[Hellstern 1997] Hellstern, S.; Dammann, H.; Husain, Q.; Mutzel, R. Overexpression, purification and characterization of Dictyostelium calcineurin A (1997), Res. Microbiol., 148, 335-343.
[Jolivet 1998] Jolivet, P.; Queiroz-Claret, C.; Bergeron, E.; Meunier, J.C. Characterization of an exocellular protein phosphatase with dual specificity from the yeast Yarrowia lipolytica (1998), Int. J. Biochem. Cell Biol., 30, 783-796.
[Klumpp 1998] Klumpp, S.; Selke, D.; Fischer, D.; Baumann, A.; Muller, F.; Thanos, S. Protein phosphatase type-2C isozymes present in vertebrate retinae: purification, characterization, and localization in photoreceptors (1998), J. Neurosci. Res., 51, 328-338.
[Hanlon 1998] Hanlon, N.; Barford, D. Purification and crystallization of the CDL-associated protein phosphatase KAP expressed in Escherichia coli (1998), Protein Sci., 7, 508-511.
[Dobson 1999] Dobson, S.; May, T.; Berriman, M.; Del Vecchio, C.; Fairlamb, A.H.; Chakrabarti, D.; Barik, S. Characterization of protein Ser/Thr phosphatases of the malaria parasite, Plasmodium falciparum: inhibition of the parasitic calcineurin by cyclophilin-cyclosporin complex (1999), Mol. Biochem. Parasitol., 99, 167-181.
[Fan 1996] Fan, G.Y.; Maldonado, F.; Zhang, Y.; Kincaid, R.; Ellisman, M.H.; Gastinel, L.N. In vivo calcineurin crystals formed using the baculovirus expression system (1996), Microsc. Res. Tech., 34, 77-86.
[Zhao 2000] Zhao, R.; Qi, Y.; Zhao, Z.J. FYVE-DSP1, a dual-specificity protein phosphatase containing an FYVE domain (2000), Biochem. Biophys. Res. Commun., 270, 222-229.
[Stubbs 2001] Stubbs, M.D.; Tran, H.T.; Atwell, A.J.; Smith, C.S.; Olson, D.; Moorhead, G.B. Purification and properties of Arabidopsis thaliana type 1 protein phosphatase (PP1) (2001), Biochim. Biophys. Acta, 1550, 52-63.
[Swiatek 2000] Swiatek, W.; Sugajska, E.; Lankiewicz, L.; Hemmings, B.A.; Zolnierowicz, S. Biochemical characterization of recombinant subunits of type 2A protein phosphatase overexpressed in Pichia pastoris (2000), Eur. J. Biochem., 267, 5209-5216.
[Pilecki 2000] Pilecki, M.; Grzyb, A.; Zien, P.; Sekula, O.; Szyszka, R. Yeast protein phosphatase active with acidic ribosomal proteins (2000), J. Basic Microbiol., 40, 251-260.
[Peters 2002] Peters, M.A.; Jackson, D.C.; Crabb, B.S.; Browning, G.F. Chicken anemia virus VP2 is a novel dual specificity protein phosphatase (2002), J. Biol. Chem., 277, 39566-39573.
[Dobson 2001] Dobson, S.; Bracchi, V.; Chakrabarti, D.; Barik, S. Characterization of a novel serine/threonine protein phosphatase (PfPPJ) from the malaria parasite, Plasmodium falciparum (2001), Mol. Biochem. Parasitol., 115, 29-39.
[Cheng 2001] Cheng, L.Y.; Wang, J.Z.; Gong, C.X.; Pei, J.J.; Zaidi, T.; Grundke-Iqbal, I.; Iqbal, K. Multiple forms of phosphatase from human brain: isolation and partial characterization of affi-gel blue nonbinding phosphatase activities (2001), Neurochem. Res., 26, 425-438.
[Shankar 1995] Shankar, S.; Kavanaugh-Black, A.; Kamath, S.; Chakrabarty, A.M. Characterization of a phosphoprotein phosphatase for the phosphorylated form of nucleoside-diphosphate kinase from Pseudomonas aeruginosa (1995), J. Biol. Chem., 270, 28246-28250.
[Yamaguchi 2005] Yamaguchi, H.; Minopoli, G.; Demidov, O.N.; Chatterjee, D.K.; Anderson, C.W.; Durell, S.R.; Appella, E. Substrate specificity of the human protein phosphatase 2Cdelta, Wip1 (2005), Biochemistry, 44, 5285-5294.
[Hall 2006] Hall, D.D.; Feekes, J.A.; Arachchige Don, A.S.; Shi, M.; Hamid, J.; Chen, L.; Strack, S.; Zamponi, G.W.; Horne, M.C.; Hell, J.W. Binding of protein phosphatase 2A to the L-type calcium channel Cav1.2 next to Ser1928, its main PKA site, is critical for Ser1928 dephosphorylation (2006), Biochemistry, 45, 3448-3459.
[Yang 2005] Yang, J.; Roe, S.M.; Cliff, M.J.; Williams, M.A.; Ladbury, J.E.; Cohen, P.T.; Barford, D. Molecular basis for TPR domain-mediated regulation of protein phosphatase 5 (2005), EMBO J., 24, 1-10.
[Haneda 2004] Haneda, M.; Kojima, E.; Nishikimi, A.; Hasegawa, T.; Nakashima, I.; Isobe, K. Protein phosphatase 1, but not protein phosphatase 2A, dephosphorylates DNA-damaging stress-induced phospho-serine 15 of p53 (2004), FEBS Lett., 567, 171-174.
[Zhang 2005b] Zhang, X.; Ozawa, Y.; Lee, H.; Wen, Y.D.; Tan, T.H.; Wadzinski, B.E.; Seto, E. Histone deacetylase 3 (HDAC3) activity is regulated by interaction with protein serine/threonine phosphatase 4 (2005), Genes Dev., 19, 827-839.
[Ichikawa 2004] Ichikawa, E.; Tsurusaki, Y.; Yamaguchi, M. Suppressive effect of regucalcin on protein phosphatase activity in the heart cytosol of normal and regucalcin transgenic rats (2004), Int. J. Mol. Med., 13, 289-293.
[Li 2005] Li, R.; Potters, M.B.; Shi, L.; Kennelly, P.J. The protein phosphatases of Synechocystis sp. strain PCC 6803: open reading frames sll1033 and sll1387 encode enzymes that exhibit both protein-serine and protein-tyrosine phosphatase activity in vitro (2005), J. Bacteriol., 187, 5877-5884.
[Harvey 2004] Harvey, B.P.; Banga, S.S.; Ozer, H.L. Regulation of the multifunctional Ca2+/calmodulin-dependent protein kinase II by the PP2C phosphatase PPM1F in fibroblasts (2004), J. Biol. Chem., 279, 24889-24898.
[Swingle 2004] Swingle, M.R.; Honkanen, R.E.; Ciszak, E.M. Structural basis for the catalytic activity of human serine/threonine protein phosphatase-5 (2004), J. Biol. Chem., 279, 33992-33999.
[Zhou 2004] Zhou, G.; Golden, T.; Aragon, I.V.; Honkanen, R.E. Ser/Thr protein phosphatase 5 inactivates hypoxia-induced activation of an apoptosis signal-regulating kinase 1/MKK-4/JNK signaling cascade (2004), J. Biol. Chem., 279, 46595-46605.
[Koren 2004] Koren, R.; Rainis, L.; Kleinberger, T. The scaffolding A/Tpd3 subunit and high phosphatase activity are dispensable for Cdc55 function in the Saccharomyces cerevisiae spindle checkpoint and in cytokinesis (2004), J. Biol. Chem., 279, 48598-48606.
[Gibbons 2005] Gibbons, J.A.; Weiser, D.C.; Shenolikar, S. Importance of a surface hydrophobic pocket on protein phosphatase-1 catalytic subunit in recognizing cellular regulators (2005), J. Biol. Chem., 280, 15903-15911.
[Van Kanegan 2005] Van Kanegan, M.J.; Adams, D.G.; Wadzinski, B.E.; Strack, S. Distinct protein phosphatase 2A heterotrimers modulate growth factor signaling to extracellular signal-regulated kinases and Akt (2005), J. Biol. Chem., 280, 36029-36036.
[Adams 2005] Adams, D.G.; Coffee, R.L., Jr.; Zhang, H.; Pelech, S.; Strack, S.; Wadzinski, B.E. Positive regulation of Raf1-MEK1/2-ERK1/2 signaling by protein serine/threonine phosphatase 2A holoenzymes (2005), J. Biol. Chem., 280, 42644-42654.
[Lai 2005] Lai, S.M.; Le Moual, H. PrpZ, a Salmonella enterica serovar typhi serine/threonine protein phosphatase 2C with dual substrate specificity (2005), Microbiology, 151, 1159-1167.
[Arnold 2006] Arnold, H.K.; Sears, R.C. Protein phosphatase 2A regulatory subunit B56alpha associates with c-myc and negatively regulates c-myc accumulation (2006), Mol. Cell. Biol., 26, 2832-2844.
[Crossthwaite 2006] Crossthwaite, A.J.; Ciruela, A.; Rayner, T.F.; Cooper, D.M. A direct interaction between the N terminus of adenylyl cyclase AC8 and the catalytic subunit of protein phosphatase 2A (2006), Mol. Pharmacol., 69, 608-617.
[Terrak 2004] Terrak, M.; Kerff, F.; Langsetmo, K.; Tao, T.; Dominguez, R. Structural basis of protein phosphatase 1 regulation (2004), Nature, 429, 780-784.
[Pullen 2004] Pullen, K.E.; Ng, H.L.; Sung, P.Y.; Good, M.C.; Smith, S.M.; Alber, T. An alternate conformation and a third metal in PstP/Ppp, the M. tuberculosis PP2C-Family Ser/Thr protein phosphatase (2004), Structure, 12, 1947-1954.
[Yamaguchi 2006] Yamaguchi, H.; Durell, S.R.; Feng, H.; Bai, Y.; Anderson, C.W.; Appella, E. Development of a substrate-based cyclic phosphopeptide inhibitor of protein phosphatase 2Cdelta, Wip1 (2006), Biochemistry, 45, 13193-13202.
[Kochinyan 2007] Kochinyan, S.; Sun, L.; Ghosh, I.; Barshevsky, T.; Xu, J.; Xu, M.Q. Use of intein-mediated phosphoprotein arrays to study substrate specificity of protein phosphatases (2007), Biotechniques, 42, 63-69.
[Hurley 2007] Hurley, T.D.; Yang, J.; Zhang, L.; Goodwin, K.D.; Zou, Q.; Cortese, M.; Dunker, A.K.; DePaoli-Roach, A.A. Structural basis for regulation of protein phosphatase 1 by inhibitor-2 (2007), J. Biol. Chem., 282, 28874-28883.
[Chen 2007] Chen, Y.; Xu, Y.; Bao, Q.; Xing, Y.; Li, Z.; Lin, Z.; Stock, J.B.; Jeffrey, P.D.; Shi, Y. Structural and biochemical insights into the regulation of protein phosphatase 2A by small t antigen of SV40 (2007), Nat. Struct. Mol. Biol., 14, 527-534.
[Cho 2007] Cho, U.S.; Xu, W. Crystal structure of a protein phosphatase 2A heterotrimeric holoenzyme (2007), Nature, 445, 53-57.
[Phee 2008] Phee, B.K.; Kim, J.I.; Shin, D.H.; Yoo, J.; Park, K.J.; Han, Y.J.; Kwon, Y.K.; Cho, M.H.; Jeon, J.S.; Bhoo, S.H.; Hahn, T.R. A novel protein phosphatase indirectly regulates phytochrome-interacting factor 3 via phytochrome (2008), Biochem. J., 415, 247-255.
[Brandt 2008] Brandt, N.; Franke, K.; Johannes, S.; Buck, F.; Harder, S.; Hassel, B.; Nitsch, R.; Schumacher, S. B56beta, a regulatory subunit of protein phosphatase 2A, interacts with CALEB/NGC and inhibits CALEB/NGC-mediated dendritic branching (2008), FASEB J., 22, 2521-2533.
[Gushiken 2008] Gushiken, F.C.; Patel, V.; Liu, Y.; Pradhan, S.; Bergeron, A.L.; Peng, Y.; Vijayan, K.V. Protein phosphatase 2A negatively regulates integrin alpha(IIb)beta(3) signaling (2008), J. Biol. Chem., 283, 12862-12869.
[Hsu 2008] Hsu, J.L.; Chen, H.C.; Peng, H.L.; Chang, H.Y. Characterization of the histidine-containing phosphotransfer protein B-mediated multistep phosphorelay system in Pseudomonas aeruginosa PAO1 (2008), J. Biol. Chem., 283, 9933-9944.
[Kelker 2009] Kelker, M.S.; Page, R.; Peti, W. Crystal structures of protein phosphatase-1 bound to nodularin-R and tautomycin: a novel scaffold for structure-based drug design of serine/threonine phosphatase inhibitors (2009), J. Mol. Biol., 385, 11-21.
[Qadota 2008] Qadota, H.; McGaha, L.A.; Mercer, K.B.; Stark, T.J.; Ferrara, T.M.; Benian, G.M. A novel protein phosphatase is a binding partner for the protein kinase domains of UNC-89 (obscurin) in Caenorhabditis elegans (2008), Mol. Biol. Cell, 19, 2424-2432.
[Xu 2008] Xu, Y.; Chen, Y.; Zhang, P.; Jeffrey, P.D.; Shi, Y. Structure of a protein phosphatase 2A holoenzyme: insights into B55-mediated Tau dephosphorylation (2008), Mol. Cell, 31, 873-885.
[Baldwin 2008] Baldwin, J.C.; Karthikeyan, A.S.; Cao, A.; Raghothama, K.G. Biochemical and molecular analysis of LePS2;1: a phosphate starvation induced protein phosphatase gene from tomato (2008), Planta, 228, 273-280.
[Genoud 2008] Genoud, T.; Santa Cruz, M.T.; Kulisic, T.; Sparla, F.; Fankhauser, C.; Metraux, J.P. The protein phosphatase 7 regulates phytochrome signaling in Arabidopsis (2008), PLoS ONE, 3, e2699.
[Volpe 2009] Volpe, G.; Cotroneo, E.; Moscone, D.; Croci, L.; Cozzi, L.; Ciccaglioni, G.; Palleschi, G. A bienzyme electrochemical probe for flow injection analysis of okadaic acid based on protein phosphatase-2A inhibition: an optimization study (2009), Anal. Biochem., 385, 50-56.
[Luo 2008] Luo, J.; Ma, J.; Yu, D.Y.; Bu, F.; Zhang, W.; Tu, L.H.; Wei, Q. Infusion of FK506, a specific inhibitor of calcineurin, induces potent tau hyperphosphorylation in mouse brain (2008), Brain Res. Bull., 76, 464-468.
[Matta 2008] Matta, C.; Fodor, J.; Szijgyarto, Z.; Juhasz, T.; Gergely, P.; Csernoch, L.; Zakany, R. Cytosolic free Ca2+ concentration exhibits a characteristic temporal pattern during in vitro cartilage differentiation: a possible regulatory role of calcineurin in Ca-signalling of chondrogenic cells (2008), Cell Calcium, 44, 310-323.
[Tumlin 2009] Tumlin, J.A.; Roberts, B.R.; Kokko, K.E.; El Minshawy, O.; Gooch, J.L. T-cell receptor-stimulated calcineurin activity is inhibited in isolated T cells from transplant patients (2009), J. Pharmacol. Exp. Ther., 330, 602-607.
[Zuo 2010] Zuo, Y.; Selvakumar, P.; Sharma, R.K. Molecular cloning and biochemical characterization of bovine retina calcineurin (2010), Mol. Cell. Biochem., 333, 73-82.
[Lee 2009] Lee, S.U.; Song, H.O.; Lee, W.; Singaravelu, G.; Yu, J.R.; Park, W.Y. Identification and characterization of a putative basic helix-loop-helix (bHLH) transcription factor interacting with calcineurin in C. elegans (2009), Mol. Cells, 28, 455-461.
[Kennelly 1993] Kennelly, P.J.; Oxenrider, K.A.; Leng, J.; Cantwell, J.S.; Zhao, N. Identification of a serine/threonine-specific protein phosphatase from the archaebacterium Sulfolobus solfataricus (1993), J. Biol. Chem., 268, 6505-6510.
[Reimann 2013] Reimann, J.; Esser, D.; Orell, A.; Amman, F.; Pham, T.K.; Noirel, J.; Lindas A.C.; Bernander, R.; Wright, P.C.; Siebers, B.; Albers, S.V. Archaeal signal transduction: impact of protein phosphatase deletions on cell size, motility, and energy metabolism in Sulfolobus acidocaldarius (2013), Mol. Cell. Proteomics, 12, 3908-3923.
[Mai 1998] Mai, B.; Frey, G.; Swanson, R.V.; Mathur, E.J.; Stetter, K.O. Molecular cloning and functional expression of a protein-serine/threonine phosphatase from the hyperthermophilic archaeon Pyrodictium abyssi TAG11 (1998), J. Bacteriol., 180, 4030-4035.
[Rubiolo 2012] Rubiolo, J.A.; Lopez-Alonso, H.; Alfonso, A.; Vega, F.V.; Vieytes, M.R.; Botana, L.M. Characterization and activity determination of the human protein phosphatase 2A catalytic subunit alpha expressed in insect larvae (2012), Appl. Biochem. Biotechnol., 167, 918-928.
[Peti 2013] Peti, W.; Nairn, A.C.; Page, R. Structural basis for protein phosphatase 1 regulation and specificity (2013), FEBS J., 280, 596-611.
[Sacco 2014] Sacco, E.; Cortes, M.; Josseaume, N.; Rice, L.B.; Mainardi, J.L.; Arthur, M. Serine/threonine protein phosphatase-mediated control of the peptidoglycan cross-linking L,D-transpeptidase pathway in Enterococcus faecium (2014), MBio, 5, e01446-14.
[Norris-Mullins 2014] Norris-Mullins, B.; Vacchina, P.; Morales, M.A. Catalytic activity of a novel serine/threonine protein phosphatase PP5 from Leishmania major (2014), Parasite, 21, 25.
[Ulrych 2016] Ulrych, A.; Holeckova, N.; Goldova, J.; Doubravova, L.; Benada, O.; Kofronova, O.; Halada, P.; Branny, P. Characterization of pneumococcal Ser/Thr protein phosphatase phpP mutant and identification of a novel PhpP substrate, putative RNA binding protein Jag (2016), BMC Microbiol., 16, 247 .
[Rajagopalan 2018] Rajagopalan, K.; Dworkin, J. Identification and biochemical characterization of a novel protein phosphatase 2C-like Ser/Thr phosphatase in Escherichia coli (2018), J. Bacteriol., 200, e00225-18 .
[Menegatti 2015] Menegatti, A.C.O.; Vernal, J.; Terenzi, H. The unique serine/threonine phosphatase from the minimal bacterium Mycoplasma synoviae biochemical characterization and metal dependence (2015), J. Biol. Inorg. Chem., 20, 61-75 .
[Chen 2016b] Chen, E.; Choy, M.S.; Petrenyi, K.; Konya, Z.; Erdoedi, F.; Dombradi, V.; Peti, W.; Page, R. Molecular insights into the fungus-specific serine/threonine protein phosphatase Z1 in Candida albicans (2016), mBio, 7, e00872-16 .
[Yun 2018] Yun, H.Y.; Lee, J.; Kim, H.; Ryu, H.; Shin, H.C.; Oh, B.H.; Ku, B.; Kim, S.J. Structural study reveals the temperature-dependent conformational flexibility of Tk-PTP, a protein tyrosine phosphatase from Thermococcus kodakaraensis KOD1 (2018), PLoS ONE, 13, e0197635 .
[Xu 2017] Xu, P.; Yong, B.; Shao, H.; Shen, J.; He, B.; Ma, Q.; Yuan, X.; Wang, Y. Cloning and characterization of a serine/threonine protein phosphatase 2A-encoding gene IbPP2A1 from Ipomoea batatas (L.) lam (2017), Turk. J. Biol., 41, 148-157 .